Amodiaquine
Homo sapiens, Comparative Toxicogenomics Database, MeSH D000655

Amodiaquine results in decreased activity of protein:
- ABCB4, CYP3A4, SULT2A1, UGT2B7 (PMID 39023798)
- CTSB, CTSD, CTSL (PMID 24113242)
- CYP1A2, CYP2C19, CYP2C9 (PMID 11124226)

Amodiaquine results in increased expression of mRNA:
- BMP6, EREG, MET, PID1 (PMID 32816093)

Amodiaquine affects the expression of protein:
- CCND1, CDKN1A, E2F1, TP53 (PMID 24113242)

Amodiaquine results in decreased expression of mRNA:
- IL1A, PTGS2, TNFAIP6 (PMID 32816093)

Amodiaquine results in decreased expression of protein:
- BCL2, MCL1 (PMID 31629065)

Amodiaquine affects the expression of mRNA:
- CDKN1A, E2F1 (PMID 24113242)

Amodiaquine results in increased activity of protein:
- CYP1A1 (PMID 12451431)
- TP53 (PMID 12082016)

Amodiaquine results in increased expression of protein:
- BAX (PMID 31629065)

Amodiaquine results in increased cleavage of protein:
- CASP3 (PMID 31629065)

Amodiaquine affects the phosphorylation of protein:
- RB1 (PMID 24113242)

Interactions in context:
- Amodiaquine analog inhibits the reaction [Paraoxon results in decreased activity of ACHE protein] (PMID 29614332)
- Amodiaquine inhibits the reaction [Paraoxon results in decreased activity of ACHE protein] (PMID 29614332)
- [Ketoconazole inhibits the reaction [CYP3A4 protein results in increased susceptibility to Amodiaquine]] which results in increased expression of BAX protein (PMID 31629065)
- [Rifampin inhibits the reaction [CYP2C8 protein results in increased susceptibility to Amodiaquine]] which results in increased expression of BAX protein (PMID 31629065)
- Amodiaquine inhibits the reaction [Paraoxon results in decreased activity of BCHE protein] (PMID 29614332)
- [Ketoconazole inhibits the reaction [CYP3A4 protein results in increased susceptibility to Amodiaquine]] which results in decreased expression of BCL2 protein (PMID 31629065)
- [Rifampin inhibits the reaction [CYP2C8 protein results in increased susceptibility to Amodiaquine]] which results in decreased expression of BCL2 protein (PMID 31629065)
- CYP1A1 protein results in decreased susceptibility to Amodiaquine (PMID 31629065)
- CYP1A1 protein results in increased metabolism of Amodiaquine (PMID 31629065)
- [CYP1A1 protein results in increased metabolism of Amodiaquine] which results in increased abundance of desethylamodiaquine (PMID 31629065)
- CYP1A2 protein results in increased metabolism of Amodiaquine (PMID 31629065)
- [CYP1A2 protein results in increased metabolism of Amodiaquine] which results in increased abundance of desethylamodiaquine (PMID 31629065)
- [Gemfibrozil results in decreased activity of CYP1A2 protein] which results in decreased metabolism of Amodiaquine (PMID 26599973)
- [Trimethoprim results in decreased activity of CYP1A2 protein] which results in decreased metabolism of Amodiaquine (PMID 26599973)
- CYP1B1 protein results in decreased susceptibility to Amodiaquine (PMID 31629065)
- CYP1B1 protein results in increased metabolism of Amodiaquine (PMID 31629065)
- [CYP1B1 protein results in increased metabolism of Amodiaquine] which results in increased abundance of desethylamodiaquine (PMID 31629065)
- CYP2A13 protein results in increased metabolism of Amodiaquine (PMID 31629065)
- [CYP2A13 protein results in increased metabolism of Amodiaquine] which results in increased abundance of desethylamodiaquine (PMID 31629065)
- CYP2A6 protein results in increased metabolism of Amodiaquine (PMID 31629065)
- [CYP2A6 protein results in increased metabolism of Amodiaquine] which results in increased abundance of desethylamodiaquine (PMID 31629065)
- CYP2B6 protein results in increased metabolism of Amodiaquine (PMID 31629065)
- [CYP2B6 protein results in increased metabolism of Amodiaquine] which results in increased abundance of desethylamodiaquine (PMID 31629065)
- CYP2C18 protein results in increased metabolism of Amodiaquine (PMID 31629065)
- [CYP2C18 protein results in increased metabolism of Amodiaquine] which results in increased abundance of desethylamodiaquine (PMID 31629065)
- CYP2C19 protein results in increased metabolism of Amodiaquine (PMID 31629065)
- [CYP2C19 protein results in increased metabolism of Amodiaquine] which results in increased abundance of desethylamodiaquine (PMID 31629065)
- [5-bromotryptamine analog results in decreased activity of CYP2C8 protein] which results in decreased metabolism of Amodiaquine (PMID 26599973)
- [5-chlorotryptamine analog results in decreased activity of CYP2C8 protein] which results in decreased metabolism of Amodiaquine (PMID 26599973)
- [5-fluorotryptamine analog results in decreased activity of CYP2C8 protein] which results in decreased metabolism of Amodiaquine (PMID 26599973)
- CYP2C8 protein affects the metabolism of Amodiaquine (PMID 12920490, 15626586)
- CYP2C8 protein results in increased metabolism of Amodiaquine (PMID 15155557, 15601807, 17565714)
- [CYP2C8 protein results in increased metabolism of Amodiaquine] which results in increased abundance of and results in increased secretion of desethylamodiaquine (PMID 31629065)
- [CYP2C8 protein results in increased metabolism of Amodiaquine] which results in increased abundance of desethylamodiaquine (PMID 17286541)
- [CYP2C8 protein results in increased metabolism of Amodiaquine] which results in increased chemical synthesis of amodiaquine quinoneimine (PMID 28478157)
- [CYP2C8 protein results in increased metabolism of Amodiaquine] which results in increased chemical synthesis of desethylamodiaquine (PMID 28478157)
- CYP2C8 protein results in increased susceptibility to Amodiaquine (PMID 31629065)
- [CYP2C8 protein results in increased susceptibility to Amodiaquine] which results in increased phosphorylation of MAPK1 protein (PMID 31629065)
- [CYP2C8 protein results in increased susceptibility to Amodiaquine] which results in increased phosphorylation of MAPK3 protein (PMID 31629065)
- [CYP2C8 protein results in increased susceptibility to Amodiaquine] which results in increased phosphorylation of MAPK8 protein (PMID 31629065)
- Felodipine inhibits the reaction [CYP2C8 protein results in increased metabolism of Amodiaquine] (PMID 28119166)
- [Gemfibrozil co-treated with Amodiaquine] results in decreased activity of CYP2C8 protein (PMID 15771232)
- Rifampin inhibits the reaction [CYP2C8 protein results in increased susceptibility to Amodiaquine] (PMID 31629065)
- [Rifampin inhibits the reaction [CYP2C8 protein results in increased susceptibility to Amodiaquine]] which results in decreased expression of MCL1 protein (PMID 31629065)
- [Tryptamines analog results in decreased activity of CYP2C8 protein] which results in decreased metabolism of Amodiaquine (PMID 26599973)
- CYP2D6 protein results in increased metabolism of Amodiaquine (PMID 28478157, 31629065, 33259822)
- [CYP2D6 protein results in increased metabolism of Amodiaquine] which results in increased abundance of desethylamodiaquine (PMID 31629065)
- [CYP2D6 protein results in increased metabolism of Amodiaquine] which results in increased chemical synthesis of amodiaquine quinoneimine (PMID 28478157)
- CYP2E1 protein results in increased metabolism of Amodiaquine (PMID 31629065)
- [CYP2E1 protein results in increased metabolism of Amodiaquine] which results in increased abundance of desethylamodiaquine (PMID 31629065)
- CYP3A4 protein results in increased metabolism of Amodiaquine (PMID 28478157, 31629065)
- [CYP3A4 protein results in increased metabolism of Amodiaquine] which results in increased abundance of and results in increased secretion of desethylamodiaquine (PMID 31629065)
- [CYP3A4 protein results in increased metabolism of Amodiaquine] which results in increased chemical synthesis of amodiaquine quinoneimine (PMID 28478157)
- CYP3A4 protein results in increased susceptibility to Amodiaquine (PMID 31629065)
- [CYP3A4 protein results in increased susceptibility to Amodiaquine] which results in increased phosphorylation of MAPK1 protein (PMID 31629065)
- [CYP3A4 protein results in increased susceptibility to Amodiaquine] which results in increased phosphorylation of MAPK3 protein (PMID 31629065)
- [CYP3A4 protein results in increased susceptibility to Amodiaquine] which results in increased phosphorylation of MAPK8 protein (PMID 31629065)
- Ketoconazole inhibits the reaction [CYP3A4 protein results in increased susceptibility to Amodiaquine] (PMID 31629065)
- [Ketoconazole inhibits the reaction [CYP3A4 protein results in increased susceptibility to Amodiaquine]] which results in decreased expression of MCL1 protein (PMID 31629065)
- CYP3A5 protein results in increased metabolism of Amodiaquine (PMID 31629065)
- [CYP3A5 protein results in increased metabolism of Amodiaquine] which results in increased abundance of desethylamodiaquine (PMID 31629065)
- CYP3A7 protein results in increased metabolism of Amodiaquine (PMID 31629065)
- [CYP3A7 protein results in increased metabolism of Amodiaquine] which results in increased abundance of desethylamodiaquine (PMID 31629065)
- Amodiaquine inhibits the reaction [NQO2 protein results in increased reduction of Vitamin K 3] (PMID 29281794)
- Amodiaquine binds to and results in increased activity of NR4A2 protein (PMID 31175960)

Effects on cell and tissue processes:
- Amodiaquine results in increased apoptotic process, in Hep G2 Cells (PMID 31629065)
- Amodiaquine results in decreased ATP biosynthetic process, in Hepatocytes, Cell Line, Tumor (PMID 29407385)
- Amodiaquine results in decreased ATP biosynthetic process, in Hep G2 Cells (PMID 29407385)
- Buthionine Sulfoximine promotes the reaction [Amodiaquine results in decreased ATP biosynthetic process], in Hep G2 Cells (PMID 29407385)
- [Buthionine Sulfoximine results in increased susceptibility to Amodiaquine] which results in decreased ATP biosynthetic process, in Hep G2 Cells (PMID 29407385)
- Amodiaquine results in decreased cell growth, in Hep G2 Cells (PMID 29407385)
- Buthionine Sulfoximine promotes the reaction [Amodiaquine results in decreased cell growth], in Hep G2 Cells (PMID 29407385)
- [Buthionine Sulfoximine results in decreased glutathione biosynthetic process] promotes the reaction [Amodiaquine results in decreased cell growth], in Hep G2 Cells (PMID 29407385)
- Amodiaquine results in decreased cell population proliferation, in Skin, Cell Line, Tumor (PMID 24113242)
- Amodiaquine results in decreased cellular metabolic process, in Hep G2 Cells (PMID 31629065)
- Amodiaquine results in decreased cellular metabolic process, in Hepatocytes, Cell Line, Transformed, Spheroids, Cellular (PMID 34762139)
- Amodiaquine results in increased cysteine-type endopeptidase activity involved in apoptotic process, in Hep G2 Cells (PMID 31629065)
- [CYP2C8 protein results in increased susceptibility to Amodiaquine] which results in increased cysteine-type endopeptidase activity involved in apoptotic process, in Hep G2 Cells (PMID 31629065)
- [CYP3A4 protein results in increased susceptibility to Amodiaquine] which results in increased cysteine-type endopeptidase activity involved in apoptotic process, in Hep G2 Cells (PMID 31629065)
- Ketoconazole inhibits the reaction [[CYP2C8 protein results in increased susceptibility to Amodiaquine] which results in increased cysteine-type endopeptidase activity involved in apoptotic process], in Hep G2 Cells (PMID 31629065)
- Rifampin inhibits the reaction [[CYP2C8 protein results in increased susceptibility to Amodiaquine] which results in increased cysteine-type endopeptidase activity involved in apoptotic process], in Hep G2 Cells (PMID 31629065)
- Amodiaquine affects glutathione metabolic process, in Hepatocytes, Cell Line, Tumor (PMID 26921665)
- [Amodiaquine affects glutathione metabolic process] which results in decreased abundance of Glutathione, in Hepatocytes, Cell Line, Tumor (PMID 26921665)
- Amodiaquine results in increased necrotic cell death, in Hep G2 Cells (PMID 31629065)
- [CYP2C8 protein results in increased susceptibility to Amodiaquine] which results in increased necrotic cell death, in Hep G2 Cells (PMID 31629065)
- [CYP3A4 protein results in increased susceptibility to Amodiaquine] which results in increased necrotic cell death, in Hep G2 Cells (PMID 31629065)
- Ketoconazole inhibits the reaction [[CYP3A4 protein results in increased susceptibility to Amodiaquine] which results in increased necrotic cell death], in Hep G2 Cells (PMID 31629065)
- Rifampin inhibits the reaction [[CYP2C8 protein results in increased susceptibility to Amodiaquine] which results in increased necrotic cell death], in Hep G2 Cells (PMID 31629065)
- Amodiaquine results in increased negative regulation of cell population proliferation, in HEK293 Cells (PMID 29555536)
- CYP2C8 mRNA promotes the reaction [Amodiaquine results in increased negative regulation of cell population proliferation], in HEK293 Cells (PMID 29555536)
- CYP2J2 mRNA inhibits the reaction [Amodiaquine results in increased negative regulation of cell population proliferation], in HEK293 Cells (PMID 29555536)
- Amodiaquine results in decreased positive regulation of ATP biosynthetic process, in Hepatocytes, Cell Line, Tumor (PMID 26921665)
- Amodiaquine results in increased positive regulation of reactive oxygen species biosynthetic process, in Hepatocytes, Cell Line, Tumor (PMID 26921665)
